Reactions and enzymes of one metabolic pathway
- salicylate-[aryl-carrier protein] ligase (EC 6.2.1.61); salicylate-CoA ligase (EC 6.2.1.65); 2,3-dihydroxybenzoate-[aryl-carrier protein] ligase (EC 6.2.1.71) [Escherichia coli K-12 entE; Bacillus subtilis subsp. subtilis str. 168 dhbE]; no enzyme assigned: ATP + salicylate = diphosphate + (2-hydroxybenzoyl)adenylate
   note: natural substrates
   ids: MetaCyc RXN-11113; BRENDA BR53008,BR53122
-  (EC 2.3.1): S-adenosyl-L-methionine + (salicyl)adenylate + L-cysteine + malonyl-CoA + NADPH + H+ = yersiniabactin + coenzyme A + S-adenosyl-L-homocysteine + NADP+ + H2O + AMP
   note: natural substrates
   ids: MetaCyc RXN-11105
Gene names in square brackets are Swiss-Prot proteins with that EC number.

Pathway: yersiniabactin biosynthesis (MetaCyc pathway; reactions matched in BKMS-react)